MNXR205090: reaction in the MetaNetX namespace

Reaction: (9E)-octadecenoyl-CoA (MNXM1364156) + sn-glycerol 3-phosphate (MNXM66) = 1-Acylglycerol-3P-9-Octade (MNXM1560508) + CoA (MNXM727276)
Mass and charge balanced.
Compounds:
- (9E)-octadecenoyl-CoA (MNXM1364156; chebi:77537), C39H64N7O17P3S, charge -4, SMILES CCCCCCCC/C=C/CCCCCCCC(=O)SCCNC(=O)CCNC(=O)[C@H](O)C(C)(C)COP(=O)([O-])OP(=O)([O-])OC[C@H]1O[C@@H](N2C=NC3=C2N=CN=C3N)[C@H](O)[C@@H]1OP(=O)([O-])[O-]
- sn-glycerol 3-phosphate (MNXM66; chebi:57597), C3H7O6P, charge -2, SMILES O=P([O-])([O-])OC[C@H](O)CO
- 1-Acylglycerol-3P-9-Octade (MNXM1560508; vmhM:M00470), C21H39O7P, charge -2, SMILES CCCCCCCCC=CCCCCCCCC(=O)OC[C@H](O)COP(=O)([O-])[O-]
- CoA (MNXM727276; chebi:57287), C21H32N7O16P3S, charge -4, SMILES CC(C)(COP(=O)([O-])OP(=O)([O-])OC[C@H]1O[C@@H](N2C=NC3=C2N=CN=C3N)[C@H](O)[C@@H]1OP(=O)([O-])[O-])[C@@H](O)C(=O)NCCC(=O)NCCS

The same reaction in each source database:
- VMH HMR_0503: Glycerol 3-phosphate + Elaidic acid => Coenzyme A + 1-Acylglycerol-3P-9-Octade
